MNXR181394: alcohol dehydrogenase [NAD(P)+]

Reaction: NADH + (2E)-geranial + H(+) = (S)-alpha-terpineol + NAD(+)
Mass and charge balanced.
EC numbers: 1.1.1.71 (alcohol dehydrogenase [NAD(P)(+)])

The same reaction in each source database:
- ModelSEED rxn36060 (alcohol dehydrogenase [NAD(P)+]; ALCOHOL-DEHYDROGENASE-NADP+-RXN.c.metaexp.CPD-4887_GERANIAL_NAD_NADH; alcohol dehydrogenase [NAD(P)]; alcohol:NAD(P)+ oxidoreductase; aldehyde reductase (NADPH/NADH); retinal reductase): NAD + (L)-alpha-Terpineol = NADH + H+ + Geranial
